itga6b (ZFIN:ZDB-GENE-050320-5)
GO-CAM causal activity model. Organism: Danio rerio.

Annotated activities:
- itga6b acts causally upstream of or within glial cell development [mutant phenotype: PMID 30924555]
- itga6b acts causally upstream of or within retina development in camera-type eye [mutant phenotype: PMID 30924555]